# The H+, Na+-translocating Pyrophosphatase (M+-PPase) Family (TC 3.A.10)

Transporter Classification Database family. Class 3: Primary Active Transporters; subclass 3.A: P-P-bond-hydrolysis-driven transporters.

Proteins of the H+-PPase family are found in the vacuolar (tonoplast) membranes of higher plants, algae, and protozoa, and in both bacteria and archaea. They are therefore ancient enzymes. The plant enzymes probably pump one H+ upon hydrolysis of pyrophosphate, thereby generating a proton motive force, positive and acidic in the tonoplast lumen. They establish a pmf of similar magnitude to that generated by the H+-translocating ATPases in the same vacuolar membrane. The bacterial and archaeal proteins may catalyze fully reversible reactions, thus being able to synthesize pyrophosphate when the pmf is sufficient. The enzyme from R. rubrum contributes to the pmf when light intensity is insufficient to generate a pmf sufficient in magnitude to support rapid ATP synthesis. Both C-termini of the dimeric subunits of V-PPase are on the same side of the membrane, and they are close to each other (Liu et al., 2009). Transmembrane domain 6 of vacuolar H+-pyrophosphatase appears to mediate both protein targeting and proton transport (Pan et al., 2010).

Eukaryotic members of the H+-PPase family are large proteins of about 770 amino acyl residues with fifteen or sixteen putative transmembrane α-helical spanners (TMSs). The N-termini are predicted to be in the vacuolar lumen while the C-termini are thought to be in the cytoplasm. These proteins exhibit a region that shows convincing sequence similarity to the regions surrounding the DCCD-sensitive glutamate in the C-terminal regions of the c-subunits of F-type ATPases (TC #3.A.2). The H+-pyrophosphatase of Streptomyces coelicolor has been shown to have a 17 TMS topology with the substrate binding domain exposed to the cytoplasm. The C-terminus is hydrophilic with a single C-terminal TMS. The basic structure is believed to have 16 TMSs with several large cytoplasmic loops containing functional motifs (Mimura et al., 2004). Several acidic residues in the Arabidopsis H+-PPase have been shown to be important for function. Some plants possess closely related H+-PPase isoforms. These enzymes have the enzyme commission number EC 3.6.1.1. The cellular toolbox for the coordinated regulation of the internal pH involves 14-3-3 proteins (TC# 8.A.98) phosphorylation events, ion concentrations, and redox-conditions (Cosse and Seidel 2021).

Full-length members of the H+-PPase family have been sequenced from numerous bacteria, archaea and eukaryotes. These H+ pumping enzymes, which are probably homodimeric, have been reported to fall into two phylogenetic subfamilies (Belogurov et al., 2002). One subfamily invariably contains a conserved cysteine (Cys222) and includes all known K+-independent H+-PPases while the other has another conserved cysteine (Cys573) but lacks Cys222 and includes all known K+-dependent H+-PPases (Belogurov et al., 2000). All H+-PPases require Mg2+, and those from plant vacuoles, acidocalcisomes of protozoa and fermentative bacteria require mM K+. Those from respiratory and photosynthetic bacteria as well as archaea are less dependent on K+. However, exceptions may exist (Belogurov et al., 2000). It is not sure whether K+ is transported.

The archaeon, Methanosarcina mazei Gö1, encodes within its genome two H+-translocating pyrophosphatases, Mvp1 and Mvp2. Mvp1 resembles bacterial PPases while Mvp2 resembles plant PPases (Bäumer et al., 2002). Mvp2 was shown to translocate 1 H+ per pyrophosphate hydrolyzed. In the plant cell, the dominant proton pumps are the plasma membrane ATPase, the vacuolar pyrophosphatase (V-PPase), and the vacuolar-type ATPase (V-ATPase). All these pumps act on the cytosolic pH by pumping protons into the lumen of compartments or into the apoplast (Cosse and Seidel 2021).

Some PPases from Anaerostipes caccae, Chlorobium limicola, Clostridium tetani, and Desulfuromonas acetoxidans have been identified as K+-dependent Natransporters (Luoto et al., 2011). Phylogenetic analysis led to the identification of a monophyletic clade comprising characterized and predicted Na+-transporting PPases (Na+-PPases) within the K+-dependent subfamily. H+-transporting PPases (H+-PPases) are more heterogeneous and form at least three independent clades in both subfamilies (Luoto et al., 2011).

Lin et al. (2012) reported the crystal structure of a Vigna radiata H+-PPase (VrH+-PPase) in complex with a non-hydrolysable substrate analogue, imidodiphosphate (IDP), at 2.35 Å resolution. Each VrH+-PPase subunit consists of an integral membrane domain formed by 16 transmembrane helices. IDP is bound in the cytosolic region of each subunit and trapped by numerous charged residues and five Mg2+ ions. A previously undescribed proton translocation pathway is formed by six core transmembrane helices. Proton pumping can be initialized by PP(i) hydrolysis, and H+ is then transported into the vacuolar lumen through a pathway consisting of Arg 242, Asp 294, Lys 742 and Glu 301. Lin et al. (2012) proposed a working model of the mechanism for the coupling between proton pumping and PP(i) hydrolysis by H+-PPases.

Membrane-integral pyrophosphatases (M-PPases) are crucial for the survival of plants, bacteria, and protozoan parasites. They couple pyrophosphate hydrolysis or synthesis to Na+ or Hpumping. The 2.6Å structure of Thermotoga maritima H+-PPase in the resting state revealed a previously unknown solution for ion pumping (Kellosalo et al., 2012). The hydrolytic center, 20 angstroms above the membrane, is coupled to the gate formed by the conserved Asp(243), Glu(246), and Lys(707) by an unusual 'coupling funnel' of six α helices. Helix 12 slides down upon substrate binding to open the gate by a simple binding-change mechanism. Below the gate, four helices form the exit channel. Superimposing helices 3 to 6, 9 to 12, and 13 to 16 suggests that M-PPases arose through gene triplication. By comparing the active sites, fluoride inhibition data and the various models for ion transport, Kajander et al. (Kajander et al. 2013) concluded that membrane-integral PPases probably use binding of pyrophosphate to drive pumping.

Membrane-bound pyrophosphatases (mPPases) are divided into K+,Na+-independent, Na+-regulated, and K+-dependent families. The first two families include H+-transporting mPPases (H+-PPases), whereas the last family comprises one Na+-transporting, two Na+-and H+-transporting subfamilies (Na+-PPases and Na+,H+-PPases, respectively), and three H+-transporting subfamilies (Artukka et al. 2018). Studies of the few available model mPPases suggested that K+ binds to a site located adjacent to the pyrophosphate-binding site but is substituted by the epsilon-amino group of a lysine residue in the K+-independent mPPases. Artukka et al. 2018 performed a systematic analysis of the K+/Lys cationic center across all mPPase subfamilies. An Ala-->Lys replacement in K+-dependent mPPases abolished the K+ dependence of hydrolysis and transport activities and decreased these activities to the level (4-7%) observed for wild-type enzymes in the absence of monovalent cations. In contrast, a Lys-->Ala replacement in K+,Na+-independent mPPases conferred partial K+ dependence on the enzyme by unmasking an otherwise conserved K+-binding site. Na+ could partially replace K+ as activator of K+-dependent mPPases and the Lys-->Ala variants of K+,Na+-independent mPPases. All mPPases were inhibited by excess substrate, suggesting strong negative cooperativity of active site functioning in these homodimeric enzymes. The K+/Lys center was identified as part of the mechanism underlying this effect. Possibly mPPase homodimers possess asymmetric active sites that may be an ancient prototype of the rotational binding-change mechanism of F-type ATPases (Artukka et al. 2018).

H+- and Na+-PPases are distributed in various organisms including plants, parasitic protozoa, archaea and bacteria, but are not present in animals or yeast (Segami et al. 2018). Acidification performed with the vacuolar-type H+-ATPase and H+-PPase is essential to maintain acidic conditions, which are necessary for vacuolar hydrolytic enzymes and for supplying energy to secondary active transporters. The physiological importance of the scavenging role of PPi has come to light. An overview of the main features of H+-PPases present in the vacuolar membrane is provided by Segami et al. 2018 in terms of tissue distribution in plants, intracellular localizations, structure-function relationships, biochemical potential as proton pumps and functional stability.

The generalized transport reaction catalyzed by H+ (or Na+)-PPases is:

pyrophosphate (P2) + H2O + H+ (or Na+) (cytoplasm) → inorganic phosphate (2 Pi) + H+ (or Na+) (external milieu or vacuolar lumen)